One subsystem of iACB23LX: Novel high-quality model of A. baumannii ATCC 17978 (BioModels MODEL2309120001), a genome-scale metabolic model of Acinetobacter baumannii ATCC 17978: 43 reactions and 35 genes.

1. Carbamoyl-phosphate synthase (glutamine-hydrolysing), EC 6.3.5.5
   2 ATP + L-Glutamine + H2O + Bicarbonate → 2 ADP + Carbamoyl phosphate + L-Glutamate + 2 H+ + Phosphate  (cytosol)
   Genes: YP_001085701.1 and YP_001085702.1
   Rhea 18633, 18634; KEGG R00575; MetaNetX MNXR96485

2. Aspartate carbamoyltransferase, EC 2.1.3.2
   L-Aspartate + Carbamoyl phosphate → N-Carbamoyl-L-aspartate + H+ + Phosphate  (cytosol)
   Genes: YP_001084222.2
   Rhea 20013, 20014; KEGG R01397; MetaNetX MNXR96080

3. Cytosine deaminase, EC 3.5.4.1
   Cytosine + H2O + H+ → Ammonium + Uracil  (cytosol)
   Genes: YP_001084598.1
   Rhea 20605, 20606; KEGG R00974; MetaNetX MNXR96927

4. Dihydrouracil dehydrogenase (NAD), EC 1.3.1.1
   5,6-dihydrouracil + NAD+ ⇌ H+ + NADH + Uracil  (cytosol)
   Rhea 20189, 20190; KEGG R00977; MetaNetX MNXR97816

5. Pseudouridylate synthase
   Alpha-D-Ribose 5-phosphate + Uracil → H2O + Pseudouridine 5 phosphate  (cytosol)
   Genes: YP_001083877.1 or YP_001085146.1
   KEGG R01055; MetaNetX MNXR103310

6. YUMP synthetase
   Alpha-D-Ribose 5-phosphate + Uracil ⇌ H2O + Pseudouridine 5 phosphate  (cytosol)
   Genes: YP_001086157.1 or (YP_001083480.1 and YP_001086157.1) or (YP_001083180.1 and YP_001083850.1 and YP_001085149.1)
   KEGG R01055; MetaNetX MNXR103310

7. Uracil phosphoribosyltransferase, EC 2.4.2.9
   5-Phospho-alpha-D-ribose 1-diphosphate + Uracil → Diphosphate + UMP  (cytosol)
   Genes: YP_001083807.1
   Rhea 13017, 13018; KEGG R00966; MetaNetX MNXR105142

8. 5'-nucleotidase (UMP), EC 3.1.3.5
   H2O + UMP → Phosphate + Uridine  (cytosol)
   Genes: YP_001084796.1 or YP_001085453.1
   Rhea 29359, 29360; KEGG R00963; MetaNetX MNXR102032

9. Uridine kinase  ATPUridine, EC 2.7.1.213, 2.7.1.48
   ATP + Uridine → ADP + H+ + UMP  (cytosol)
   Rhea 16825, 16826; KEGG R00964; MetaNetX MNXR105162

10. UMP kinase, EC 2.7.4.14, 2.7.4.22, 2.7.4.4
   ATP + UMP ⇌ ADP + UDP  (cytosol)
   Genes: YP_001084600.1 or YP_001085004.1
   Rhea 24400, 24401; KEGG R00158; MetaNetX MNXR105118

11. Pyrimidine-nucleoside phosphorylase (uracil), EC 2.4.2.2, 2.4.2.3
   Phosphate + Uridine → Alpha-D-Ribose 1-phosphate + Uracil  (cytosol)
   Genes: YP_001083389.1
   Rhea 24388, 24389; KEGG R01876; MetaNetX MNXR103377

12. Pyrimidine-nucleoside phosphorylase (cytosine), EC 2.4.2.2
   Cytosine + Alpha-D-Ribose 1-phosphate → Cytidine + Phosphate  (cytosol)
   Genes: YP_001083389.1
   KEGG R02296; MetaNetX MNXR103376

13. Cytidylate kinase (CMP), EC 2.7.4.14, 2.7.4.25
   ATP + CMP ⇌ ADP + CDP  (cytosol)
   Genes: YP_001084600.1
   Rhea 11600, 11601; KEGG R00512; MetaNetX MNXR97047

14. Nucleoside-diphosphate kinase (ATP:CDP), EC 2.7.4.6
   ATP + CDP ⇌ ADP + CTP  (cytosol)
   Genes: YP_001083553.1
   Rhea 25237, 25238; KEGG R00570; MetaNetX MNXR101936

15. Nucleoside-triphosphatase (CTP), EC 3.6.1.15, 3.6.1.5
   CTP + H2O → CDP + H+ + Phosphate  (cytosol)
   Genes: YP_001083139.1 or YP_001083586.1
   Rhea 29387, 29388; KEGG R00569; MetaNetX MNXR102045

16. Ribonucleoside-diphosphate reductase (CDP), EC 1.17.4.1
   CDP + Reduced thioredoxin → DCDP + H2O + Oxidized thioredoxin  (cytosol)
   Genes: YP_001083657.1 or YP_001085955.1 or YP_001085956.1 or (YP_001083788.1 and YP_001083789.1)
   KEGG R02024; MetaNetX MNXR104064

17. Cytidylate kinase (dCMP), EC 2.7.4.13, 2.7.4.14, 2.7.4.25
   ATP + DCMP ⇌ ADP + DCDP  (cytosol)
   Genes: YP_001084600.1
   Rhea 25094, 25095; KEGG R01665; MetaNetX MNXR97053

18. Nucleoside-diphosphate kinase (ATP:dCDP), EC 2.7.4.6
   ATP + DCDP ⇌ ADP + DCTP  (cytosol)
   Genes: YP_001083553.1
   Rhea 27678, 27679; KEGG R02326; MetaNetX MNXR101939

19. DCTP deaminase, EC 3.5.4.13
   DCTP + H2O + H+ → DUTP + Ammonium  (cytosol)
   Genes: YP_001083826.1
   Rhea 22680, 22681; KEGG R02325; MetaNetX MNXR97201

20. DUTP diphosphatase, EC 3.6.1.-, 3.6.1.23, 3.6.1.9
   DUTP + H2O → DUMP + H+ + Diphosphate  (cytosol)
   Genes: YP_001083634.1 or YP_001083920.1
   Rhea 10248, 10249; KEGG R02100; MetaNetX MNXR97822

21. 5'-nucleotidase (dUMP), EC 3.1.3.5, 3.1.3.89
   DUMP + H2O → Deoxyuridine + Phosphate  (cytosol)
   Genes: YP_001084796.1
   Rhea 29355, 29356; KEGG R02102; MetaNetX MNXR102028

22. Thymidylate synthase, EC 2.1.1.45
   DUMP + 5,10-Methylenetetrahydrofolate → 7,8-Dihydrofolate + DTMP  (cytosol)
   Genes: YP_001083515.1
   Rhea 12104, 12105; KEGG R02101; MetaNetX MNXR104889

23. DTMP kinase, EC 2.7.4.12, 2.7.4.13, 2.7.4.9
   ATP + DTMP ⇌ ADP + DTDP  (cytosol)
   Genes: YP_001085547.1
   Rhea 13517, 13518; KEGG R02094; MetaNetX MNXR97804

24. Nucleoside-diphosphate kinase (ATP:dTDP), EC 2.7.4.6
   ATP + DTDP ⇌ ADP + DTTP  (cytosol)
   Genes: YP_001083553.1
   Rhea 27682, 27683; KEGG R02093; MetaNetX MNXR101937

25. Nucleoside triphosphate pyrophosphorylase (dttp), EC 3.6.1.19, 3.6.1.9
   DTTP + H2O → DTMP + H+ + Diphosphate  (cytosol)
   Genes: YP_001085792.1
   Rhea 28534, 28535; KEGG R11323; MetaNetX MNXR97809

26. 5'-nucleotidase (dTMP), EC 3.1.3.35, 3.1.3.5, 3.1.3.89
   DTMP + H2O → Phosphate + Thymidine  (cytosol)
   Genes: YP_001084796.1 or YP_001085453.1
   Rhea 11080, 11081; KEGG R01569; MetaNetX MNXR102035

27. Thymidine kinase (ATP:thymidine), EC 2.7.1.145, 2.7.1.21
   ATP + Thymidine → ADP + DTMP + H+  (cytosol)
   Rhea 19129, 19130; KEGG R01567; MetaNetX MNXR104885

28. Thymidine phosphorylase, EC 2.4.2.2, 2.4.2.4
   Phosphate + Thymidine → 2-Deoxy-D-ribose 1-phosphate + Thymine  (cytosol)
   Genes: YP_001083389.1
   Rhea 16037, 16038; KEGG R01570; MetaNetX MNXR104887

29. Uridylate kinase (dUMP), EC 2.7.4.13, 2.7.4.4, 2.7.4.9
   ATP + DUMP ⇌ ADP + DUDP  (cytosol)
   Genes: YP_001085547.1
   Rhea 30655, 30656; KEGG R02098; MetaNetX MNXR105160

30. Nucleoside-diphosphate kinase (ATP:dUDP), EC 2.7.4.6
   ATP + DUDP ⇌ ADP + DUTP  (cytosol)
   Genes: YP_001083553.1
   Rhea 28582, 28583; KEGG R02331; MetaNetX MNXR101938

31. Dihydropyrimidinase, EC 3.5.2.2
   5,6-dihydrouracil + H2O → N-Carbamoyl-beta-alanine + H+  (cytosol)
   Rhea 16121, 16122; KEGG R02269; MetaNetX MNXR97432

32. Beta-ureidopropionase, EC 3.5.1.6
   N-Carbamoyl-beta-alanine + H2O + 2 H+ → Beta-Alanine + CO2 + Ammonium  (cytosol)
   Genes: YP_001083670.1
   Rhea 11184, 11185; KEGG R00905; MetaNetX MNXR96347

33. 5-Methylcytosine aminohydrolase, EC 3.5.4.1
   5-Methylcytosine + H2O + H+ → Ammonium + Thymine  (cytosol)
   Genes: YP_001084598.1
   Rhea 30759, 30760; KEGG R01411; MetaNetX MNXR101425

34. Nucleoside-diphosphate kinase (ATP:UDP), EC 2.7.4.6
   ATP + UDP ⇌ ADP + UTP  (cytosol)
   Genes: YP_001083553.1
   Rhea 25098, 25099; KEGG R00156; MetaNetX MNXR101935

35. CTP synthase  NH3, EC 6.3.4.2
   ATP + Ammonium + UTP → ADP + CTP + 2 H+ + Phosphate  (cytosol)
   Genes: YP_001084929.2
   Rhea 16597, 16598; KEGG R00571; MetaNetX MNXR96944

36. CTP synthase (glutamine), EC 6.3.4.2
   ATP + L-Glutamine + H2O + UTP → ADP + CTP + L-Glutamate + 2 H+ + Phosphate  (cytosol)
   Genes: YP_001084929.2
   Rhea 26426, 26427; KEGG R00573; MetaNetX MNXR96945

37. Nucleoside triphosphate pyrophosphorylase (utp), EC 3.6.1.8, 3.6.1.9
   H2O + UTP → H+ + Diphosphate + UMP  (cytosol)
   Genes: YP_001083634.1 or YP_001085792.1
   Rhea 29395, 29396; KEGG R00662; MetaNetX MNXR102055

38. 5'-nucleotidase (CMP), EC 3.1.3.5, 3.1.3.91
   CMP + H2O → Cytidine + Phosphate  (cytosol)
   Genes: YP_001084796.1 or YP_001085453.1
   Rhea 29367, 29368; KEGG R00511; MetaNetX MNXR102034

39. Orotidine-5'-phosphate decarboxylase, EC 4.1.1.23
   H+ + Orotidine 5'-phosphate → CO2 + UMP  (cytosol)
   Genes: YP_001084604.1
   Rhea 11596, 11597; KEGG R00965; MetaNetX MNXR102190

40. Orotate phosphoribosyltransferase, EC 2.4.2.10
   Orotidine 5'-phosphate + Diphosphate ⇌ Orotate + 5-Phospho-alpha-D-ribose 1-diphosphate  (cytosol)
   Genes: YP_001086331.1
   Rhea 10380, 10381; KEGG R01870; MetaNetX MNXR102231

41. Ribonucleoside-diphosphate reductase (UDP), EC 1.17.4.1
   Reduced thioredoxin + UDP → DUDP + H2O + Oxidized thioredoxin  (cytosol)
   Genes: YP_001083657.1 or YP_001085955.1 or YP_001085956.1 or (YP_001083788.1 and YP_001083789.1)
   KEGG R02018; MetaNetX MNXR104066

42. Deoxycytidine kinase, EC 2.7.1.145, 2.7.1.213, 2.7.1.74
   ATP + Deoxycytidine → ADP + DCMP + H+  (cytosol)
   Rhea 46040, 46041; KEGG R01666; MetaNetX MNXR95433

43. 5'-nucleotidase (dCMP), EC 3.1.3.5, 3.1.3.89
   DCMP + H2O → Deoxycytidine + Phosphate  (cytosol)
   Genes: YP_001084796.1 or YP_001085453.1
   Rhea 29363, 29364; KEGG R01664; MetaNetX MNXR102033

Subsystem: Pyrimidine metabolism